FANCL: pathway-derived functional interactions
Reactome functional interaction network. Organism: Homo sapiens.

- FANCL acts on [activation, same complex, shared input] FANCD2, FANCI.
- FANCL acts on [catalysis, same complex, shared input] RPS27A, UBA52, UBB, UBC.
- FANCL inhibits (-) and is acted on by [activation, inhibition] ILF3, PRKRA.
- FANCL is acted on by [activation, same complex, shared input] ATR, ATRIP, CENPS, EIF2AK2, FAAP24, FANCM, RPA1, RPA2.
- FANCL is acted on by [activation] BARD1, BRCA1, CHEK1, HUS1, RAD1, RAD17, RAD9A, RFC2, RFC3, RFC4, RFC5, TOPBP1.
- FANCL is acted on by [expression control] E2F4.
- FANCL is functionally linked, without direction, to [catalysis, inhibition] USP1, WDR48.
- FANCL is functionally linked, without direction, to [same complex, shared input] BLM, CENPX, DCLRE1A, EME1, ERCC1, ERCC4, FAAP100, FAAP20, FAN1, FANCA, FANCB, FANCC, FANCE, FANCF, FANCG, MUS81, POLN, RMI1, RPA3, SLX1A, SLX4, TOP3A, UBE2T.
- FANCL is functionally linked, without direction, to [same complex] HES1, HSPA1B, HSPA8.
- FANCL is functionally linked, without direction, to [same reaction] ADAR, DNAJC3, DUS2, NCK1, NPM1, SPHK1, STAT1, STAT3, TARBP2.